Organism: Homo sapiens
Type: transporter
Location: Membrane; Multi-pass membrane protein
General function: Involved in transporter activity
Specific function: Imports choline from the extracellular space to the neuron with high affinity. Choline uptake is the rate-limiting step in acetylcholine synthesis. Sodium ion- and chloride ion-dependent.
Domains: SSF (PF00474)

Associated metabolites:
Chloride ion; Sodium; Choline

Pathways:
Cholinergic synapse (map04725)

Gene Ontology:
Biological process: neuromuscular synaptic transmission; acetylcholine biosynthetic process; synaptic transmission, cholinergic; neurotransmitter secretion
Cellular component: neuronal cell body; plasma membrane; integral to membrane
Component: membrane; cell part
Function: transporter activity
Molecular function: choline:sodium symporter activity; choline binding
Process: transmembrane transport; establishment of localization; transport

References:
PMID 15815621, PMID 15489334, PMID 11027560, PMID 11068039, PMID 12237312

Protein: High affinity choline transporter 1 (gene SLC5A7, UniProt Q9GZV3, HMDBP02379, locus 2q12); also called CHT, Hemicholinium-3-sensitive choline transporter, Solute carrier family 5 member 7